A KEGG ortholog group

Pathways
  ATP-dependent chromatin remodeling (map03082)

Diseases
  Coffin-Siris syndrome (H01403)

Functional classification
  KEGG Orthology (KO) > Brite Hierarchies > Protein families: genetic information processing > Spliceosome
  KEGG Orthology (KO) > Brite Hierarchies > Protein families: genetic information processing > Chromosome and associated proteins
  Spliceosome > Other splicing related proteins > Spliceosome associated proteins (SAPs) > RNA binding proteins (RBPs)
  Chromosome and associated proteins > Eukaryotic type > Chromatin remodeling factors > BAF complex

The ortholog described above: zinc finger protein ubi-d4
KEGG ortholog K13196
Symbol: DPF2, REQ

Genes in model organisms
  Homo sapiens (human): DPF2
  Mus musculus (house mouse): Dpf2
  Drosophila melanogaster (fruit fly): d4
  Caenorhabditis elegans (nematode): dpff-1
  Rattus norvegicus (rat): Dpf2
  Danio rerio (zebrafish): dpf2l, dpf2

References
  Matsuyama R et al. Double PHD fingers protein DPF2 recognizes acetylated histones and suppresses the function of estrogen-related receptor alpha through histone deacetylase 1. J Biol Chem 285:18166-76 (2010) doi:10.1074/jbc.M109.077024
  Gabig TG et al. Requiem: a novel zinc finger gene essential for apoptosis in myeloid cells. J Biol Chem 269:29515-9 (1994) PMID:7961935
